RHEA:80267: NK13650 B + L-aspartate + ATP = NK13650 A + ADP + phosphate + H(+)

Left side:
- NK13650 B [NK13650 B(2−)]: CHEBI:231317; formula C25H30N6O12, charge -2; SMILES NC(=[NH2+])NCCC[C@@H]1NC(=O)/C(=C/c2ccc(O)c(OCC[C@H](NC(=O)C[C@](O)(CC(=O)[O-])C(=O)[O-])C(=O)[O-])c2)NC1=O
- L-aspartate [L-aspartate(1−)]: CHEBI:29991; formula C4H6NO4, charge -1; SMILES [NH3+][C@@H](CC(=O)[O-])C(=O)[O-]
- ATP [ATP(4−)]: CHEBI:30616; formula C10H12N5O13P3, charge -4; SMILES Nc1ncnc2c1ncn2[C@@H]1O[C@H](COP(=O)([O-])OP(=O)([O-])OP(=O)([O-])[O-])[C@@H](O)[C@H]1O
Right side:
- NK13650 A [NK13650 A(3−)]: CHEBI:231320; formula C29H34N7O15, charge -3; SMILES NC(=[NH2+])NCCC[C@@H]1NC(=O)/C(=C/c2ccc(O)c(OCC[C@H](NC(=O)C[C@](O)(CC(=O)N[C@@H](CC(=O)[O-])C(=O)[O-])C(=O)[O-])C(=O)[O-])c2)NC1=O
- ADP [ADP(3−)]: CHEBI:456216; formula C10H12N5O10P2, charge -3; SMILES Nc1ncnc2c1ncn2[C@@H]1O[C@H](COP(=O)([O-])OP(=O)([O-])[O-])[C@@H](O)[C@H]1O
- phosphate [hydrogenphosphate]: CHEBI:43474; formula HO4P, charge -2; SMILES O=P([O-])([O-])O
- H(+) [hydron]: CHEBI:15378; formula H, charge 1; SMILES [H+]
Reaction SMILES (left to right): NC(=[NH2+])NCCC[C@@H]1NC(=O)/C(=C/C2=CC=C(O)C(OCC[C@H](NC(=O)C[C@](O)(CC(=O)[O-])C(=O)[O-])C(=O)[O-])=C2)NC1=O.[NH3+][C@@H](CC(=O)[O-])C(=O)[O-].NC1=NC=NC2=C1N=CN2[C@@H]1O[C@H](COP(=O)([O-])OP(=O)([O-])OP(=O)([O-])[O-])[C@@H](O)[C@H]1O>>NC(=[NH2+])NCCC[C@@H]1NC(=O)/C(=C/C2=CC=C(O)C(OCC[C@H](NC(=O)C[C@](O)(CC(=O)N[C@@H](CC(=O)[O-])C(=O)[O-])C(=O)[O-])C(=O)[O-])=C2)NC1=O.NC1=NC=NC2=C1N=CN2[C@@H]1O[C@H](COP(=O)([O-])OP(=O)([O-])[O-])[C@@H](O)[C@H]1O.O=P([O-])([O-])O.[H+]
Status: approved, chemically balanced.

Enzymes curated in Swiss-Prot (1 proteins, 1 organisms):
- Aspergillus thermomutatus (Neosartorya pseudofischeri): ankG, ATP-grasp enzyme ankG (A0A397HPF2; physiological direction left-to-right; experimental; PMID:36702957)

Literature: PMID:36702957
